MNXR131065: yapsin 1

Reaction: Unknown (MNXM1104963) + Met-enkephalin-Lys-Lys (MNXM168314) = Amidorphin (MNXM166996) + H2O (WATER)
Not balanced or not checked.
Compounds:
- Unknown (MNXM1104963; sabiorkM:7)
- Met-enkephalin-Lys-Lys (MNXM168314; sabiorkM:27353)
- Amidorphin (MNXM166996; sabiorkM:27354), C131H200N30O43S2, charge 0, SMILES CSCC[C@H](N=C(O)[C@H](CC1=CC=CC=C1)N=C(O)CN=C(O)CN=C(O)[C@@H](N)CC1=CC=C(O)C=C1)C(O)=N[C@@H](CCCCN)C(O)=N[C@@H](CCCCN)C(O)=N[C@@H](CCSC)C(O)=N[C@@H](CC(=O)O)C(O)=N[C@@H](CCC(=O)O)C(O)=N[C@@H](CC(C)C)C(O)=N[C@@H](CC1=CC=C(O)C=C1)C(=O)N1CCC[C@H]1C(O)=N[C@@H](CC(C)C)C(O)=N[C@@H](CCC(=O)O)C(O)=N[C@H](C(O)=N[C@@H](CCC(=O)O)C(O)=N[C@@H](CCC(=O)O)C(O)=N[C@@H](CCC(=O)O)C(O)=N[C@@H](C)C(O)=N[C@@H](CC(=N)O)C(O)=NCC(O)=NCC(O)=N[C@@H](CCC(=O)O)C(O)=N[C@H](C(O)=N[C@@H](CC(C)C)C(=N)O)C(C)C)C(C)C
- H2O (WATER; mnx:WATER), H2O, charge 0, SMILES [H]O[H]
EC numbers: 3.4.23.41 (yapsin 1)

The same reaction in each source database:
- SABIO-RK 12086: H2O + Amidorphin = Unknown + Met-enkephalin-Lys-Lys
